Data on one enzyme class from the literature (BRENDA)
Reaction: 3-hydroxy-4-methylanthranilyl-[aryl-carrier protein] + NADH + H+ + O2 = 3,5-dihydroxy-4-methylanthranilyl-[aryl-carrier protein] + NAD+ + H2O
Substrates and products in Streptosporangium sibiricum: 3-hydroxy-4-methylanthranilyl-[aryl-carrier protein] + NADH + H+ + O2 -> 3,5-dihydroxy-4-methylanthranilyl-[aryl-carrier protein] + NAD+ + H2O (product: SibG hydroxylates the C5 position of peptidyl-carrier protein-bound 3-hydroxy-4-methylanthranilic acid) [Giessen 2011]
Cofactors in Streptosporangium sibiricum: FAD [Giessen 2011]
KM in Streptosporangium sibiricum: 0.743 mM for 3-hydroxy-4-methylanthranilyl-[aryl-carrier protein] (pH 7.0, 30°C) [Giessen 2011]
kcat in Streptosporangium sibiricum: 1.48 s-1 for 3-hydroxy-4-methylanthranilyl-[aryl-carrier protein] (pH 7.0, 30°C) [Giessen 2011]
Function in Streptosporangium sibiricum: physiological function (biosynthesis of the antitumor antibiotic sibiromycin. Starting from 3-hydroxykynurenine, the SAM-dependent methyltransferase SibL converts the substrate to its 4-methyl derivative, followed by hydrolysis through the action of the PLP-dependent kynureninase SibQ, leading to 3-hydroxy-4-methylanthranilic acid formation. Subsequently the nonribosomal peptide synthetase SibE activates 3-hydroxy-4-methylanthranilic acid and tethers it to its thiolation domain, where it is hydroxylated at the C5 position by the FAD/NADH-dependent hydroxylase SibG yielding the fully substituted anthranilate moiety found in sibiromycin) [Giessen 2011]
Subunits in Streptosporangium sibiricum: x * 39900, SDS-PAGE, recombinant His-tagged protein [Giessen 2011]
Molecular weight in Streptosporangium sibiricum: 39900 Da [Giessen 2011]
Cloning in Streptosporangium sibiricum: expression in Escherichia coli [Giessen 2011]

Enzyme: EC 1.14.13.223: 3-hydroxy-4-methylanthranilyl-[aryl-carrier protein] 5-monooxygenase.
Class: Oxidoreductases > Acting on paired donors, with incorporation or reduction of molecular oxygen > With NADH or NADPH as one donor, and incorporation of one atom of oxygen into the other donor
Synonyms: sibG
MetaCyc pathways: sibiromycin biosynthesis
Protein in Streptosporangium sibiricum: sibG (C0LTM1) [Giessen 2011]
Names used in Streptosporangium sibiricum: sibG [Giessen 2011]

References:
[Giessen 2011] Giessen, T.W.; Kraas, F.I.; Marahiel, M.A. A four-enzyme pathway for 3,5-dihydroxy-4-methylanthranilic acid formation and incorporation into the antitumor antibiotic sibiromycin (2011), Biochemistry, 50, 5680-5692.